Pathway figure: The assembly of 14-3-3:Shc scaffolds
Paper: 14-3-3:Shc Scaffolds Integrate Phosphoserine and Phosphotyrosine  Signaling to Regulate Phosphatidylinositol 3-Kinase Activation and Cell  Survival. Emma F. Barry, et al. J Biol Chem. 2009 May 1;284(18):12080-12090. PMC2673277, F7
Text mining of the figure suggests these Mus musculus genes: Src, Jak2, Sh2

Caption: Model for the assembly of 14-3-3:Shc scaffolds. Stimulation with 50 ng/ml GM-CSF (GM) results in the activation of tyrosine kinases including JAK2 and Src family of kinases. Although we have shown that the activated receptor constitutes a high order dodecamer (), only two subunits of the receptor are illustrated. JAK2 can phosphorylate Tyr577 of βc, whereas Src family kinases can phosphorylate Tyr179 of 14-3-3ζ. The phosphorylation of 14-3-3ζ on Tyr179 provides a docking site for the direct binding of the SH2 domain of Shc. The 14-3-3:Shc scaffold bound to Tyr577 of the βc subunit of the GM-CSF receptor is specifically required for the activation of the PI 3-kinase/Akt pathway and the regulation of cell survival.
